Tia1: innate immunity interactions
Curated in InnateDB. Organism: Mus musculus.

Complex of 3 interactors (physical association). coimmunoprecipitation, epithelial cell, teratocarcinoma cell line, PMID 18273060
Tia1 interacts with Elavl1 (physical association). coimmunoprecipitation, epithelial cell, teratocarcinoma cell line, PMID 18273060; anti bait coimmunoprecipitation, PMID 18273060
Tia1 interacts with Grb7 (physical association). coimmunoprecipitation, epithelial cell, teratocarcinoma cell line, PMID 18273060; anti bait coimmunoprecipitation, PMID 18273060; anti tag coimmunoprecipitation, PMID 18273060
Tia1 interacts with Tnf (physical association; Tnf rna). electrophoretic mobility supershift assay, macrophage, ascites, PMID 10921895